MNXR102827: PIK4 16 0 18 0

Reaction: Pail hs 16 0 18 0 + ATP = Pail4p hs 16 0 18 0 + ADP
Not balanced or not checked.
Compounds:
- Pail hs 16 0 18 0 (MNXM147535; biggM:pail_hs_16_0_18_0)
- ATP (MNXM3; chebi:30616), C10H12N5O13P3, charge -4, SMILES NC1=NC=NC2=C1N=CN2[C@@H]1O[C@H](COP(=O)([O-])OP(=O)([O-])OP(=O)([O-])[O-])[C@@H](O)[C@H]1O
- Pail4p hs 16 0 18 0 (MNXM147568; biggM:pail4p_hs_16_0_18_0)
- ADP (MNXM40333; chebi:456216), C10H12N5O10P2, charge -3, SMILES NC1=NC=NC2=C1N=CN2[C@@H]1O[C@H](COP(=O)([O-])OP(=O)([O-])[O-])[C@@H](O)[C@H]1O

The same reaction in each source database:
- BiGG PIK4_16_0_18_0 (PIK4 16 0 18 0): ADP C10H12N5O10P2 + H+ + Pail4p hs 16 0 18 0[c] = ATP C10H12N5O13P3 + Pail hs 16 0 18 0[c]
